CAPS (Homo sapiens): relations recorded in Comparative Toxicogenomics Database

CAPS is affected by 17alpha-ethynylestradiol [PMID 18936297]; 17beta-estradiol [PMID 23019147, 31614463]; N(alpha)-methyl-L-tryptophan [PMID 31054353]; all-trans-retinoic acid [PMID 23830798]; antimycin A [PMID 33512557]; azoxystrobin [PMID 33512557]; benzo[a]pyrene [PMID 27901495]; beta-naphthoflavone [PMID 32858204]; bisphenol A [PMID 23019147, 31601247]; butanal [PMID 26079696]; cisplatin [PMID 27392435]; clothianidin [PMID 29044138]; copper(II) sulfate [PMID 19549813]; deguelin [PMID 33512557]; genistein [PMID 23019147, 26865667]; hydrogen peroxide [PMID 20044591]; methylmercury chloride [PMID 34089799]; niclosamide [PMID 36318118]; paraquat [PMID 35182771]; pentanal [PMID 26079696]; pyrimidifen [PMID 33512557]; rotenone [PMID 33512557]; silicon dioxide [PMID 25895662]; sunitinib [PMID 31533062]; temozolomide [PMID 31758290].
CAPS is affected by tris(2-butoxyethyl) phosphate [PMID 29024780]; valproic acid [PMID 29154799].